pyridoxal 5'-phosphate salvage I
Organism: Saccharomyces cerevisiae S288C
Type: Gene Ontology causal activity model

Activities:
1. pyridoxal kinase activity, enabled by BUD16 [GO_REF:0000123]
   pyridoxine + ATP(4-) => hydron + ADP(3-) + pyridoxine 5'-phosphate(2-) [GO_REF:0000123]
   occurs in: cytosol [GO_REF:0000123]
   part of: pyridoxal 5'-phosphate salvage [GO_REF:0000123]
   provides input for step 2 (PDX3 pyridoxamine phosphate oxidase activity) [GO_REF:0000123]
2. pyridoxamine phosphate oxidase activity, enabled by PDX3 [GO_REF:0000123]
   dioxygen + pyridoxine 5'-phosphate(2-) => hydrogen peroxide + pyridoxal 5'-phosphate(2-) [GO_REF:0000123]
   occurs in: cytosol [GO_REF:0000123]
   part of: pyridoxal 5'-phosphate salvage [GO_REF:0000123]
3. pyridoxal kinase activity, enabled by BUD16 [GO_REF:0000123]
   ATP(4-) + pyridoxaminium(1+) => hydron + ADP(3-) + pyridoxamine 5'-phosphate(1-) [GO_REF:0000123]
   occurs in: cytosol [GO_REF:0000123]
   part of: pyridoxal 5'-phosphate salvage [GO_REF:0000123]
   provides input for step 4 (PDX3 pyridoxamine phosphate oxidase activity) [GO_REF:0000123]
4. pyridoxamine phosphate oxidase activity, enabled by PDX3 [GO_REF:0000123]
   water + dioxygen + pyridoxamine 5'-phosphate(1-) => hydrogen peroxide + ammonium + pyridoxal 5'-phosphate(2-) [GO_REF:0000123]
   occurs in: cytosol [GO_REF:0000123]
   part of: pyridoxal 5'-phosphate salvage [GO_REF:0000123]
5. pyridoxal kinase activity, enabled by BUD16 [GO_REF:0000123]
   pyridoxal + ATP(4-) => hydron + ADP(3-) + pyridoxal 5'-phosphate(2-) [GO_REF:0000123]
   occurs in: cytosol [GO_REF:0000123]
   part of: pyridoxal 5'-phosphate salvage [GO_REF:0000123]

Gene products: BUD16, PDX3